superpathway of scopolin and esculin biosynthesis

Organisms with evidence: Mycosarcoma maydis, Streptomyces maritimus, Rhodotorula glutinis, Arabidopsis thaliana, Fragaria x ananassa, Populus trichocarpa, Mesembryanthemum crystallinum, Rosa chinensis, Populus deltoides, Nicotiana tabacum
Source: MetaCyc
The source copy stores no step order; order and directions below are inferred from shared metabolites.

Identifier: PWY-7186
Synonyms: post-harvest physiological deterioration hydroxycoumarin and hydrocycoumarin glucoside biosynthesis; PPD hydroxycoumarin and hydrocycoumarin glucoside biosynthesis
Pathway class: Coumarins Biosynthesis
Sub-pathways: phenylpropanoid biosynthesis, initial reactions
Expected taxonomic range: Tracheophyta

Reaction steps:
1. L-phenylalanine => cinnamate + ammonium (EC 4.3.1.25, 4.3.1.24; PHENYLALANINE-AMMONIA-LYASE-RXN)
   enzyme: phenylalanine ammonia lyase [Ustilago maydis], encoded by PAL1 (UMAG_00078); cofactors: 3,5-dihydro-5-methylidene-4H-imidazol-4-one
   enzyme: phenylalanine ammonia lyase [Streptomyces maritimus], encoded by encP (Q9KHJ9); cofactors: 3,5-dihydro-5-methylidene-4H-imidazol-4-one
   enzyme: phenylalanine ammonia lyase, gene not recorded; cofactors: 3,5-dihydro-5-methylidene-4H-imidazol-4-one
   enzyme: phenylalanine ammonia-lyase [Rhodotorula glutinis], encoded by PAL (Q2VMT1); cofactors: 3,5-dihydro-5-methylidene-4H-imidazol-4-one
   enzyme: phenylalanine ammonia lyase [Arabidopsis thaliana], encoded by PAL1
2. cinnamate + oxygen + a reduced [NADPH-hemoprotein reductase] => 4-coumarate + H2O + an oxidized [NADPH-hemoprotein reductase] (EC 1.14.14.91; TRANS-CINNAMATE-4-MONOOXYGENASE-RXN)
   enzyme: cinnamate 4-hydroxylase [Arabidopsis thaliana], encoded by CYP73A5 (At2g30490); located in endoplasmic reticulum
3. 4-coumarate + a reduced [NADPH-hemoprotein reductase] + oxygen => trans-caffeate + H2O + an oxidized [NADPH-hemoprotein reductase] (EC 1.14.14.96; RXN-1103)
   enzyme: 4-coumarte,NADPH:oxygen oxidoreductase (3-hydroxylating) [Arabidopsis thaliana], encoded by CYP98A3 (At2g40890); located in endoplasmic reticulum
4. S-adenosyl-L-methionine + trans-caffeate => H+ + ferulate + S-adenosyl-L-homocysteine (EC 2.1.1.68; RXN-1104)
   enzyme: caffeate O-methyltransferase [Fragaria x ananassa], encoded by FaOMT (Q9M602)
   enzyme: caffeate 3-O-methyltransferase [Populus trichocarpa], encoded by COMT2 (C6FFB6), COMT1 (A9P830)
   enzyme: caffeate o-methyltransferase, gene not recorded
   enzyme: caffeate 3-O-methyltransferase [Mesembryanthemum crystallinum], encoded by PFOMT (Q6YI95); activated by Zn2+, Ca2+, Co2+, Mg2+; inhibited by Cu2+
   enzyme: caffeate O-methyltransferase [Rosa chinensis], encoded by RcOMT3 (Q7X9I9)
   enzyme: caffeate o-methyltransferase [Arabidopsis thaliana], encoded by OMT1
5. ferulate + 2-oxoglutarate + oxygen => (E)-6'-hydroxyferulate + succinate + CO2 (RXN-14071)
   no enzyme is linked to this step in the database
6. (E)-6'-hydroxyferulate => (Z)-6'-hydroxyferulate (EC 5.2.1.-; RXN-14070)
   no enzyme is linked to this step in the database
7. (Z)-6'-hydroxyferulate => scopoletin (RXN-14072)
   no enzyme is linked to this step in the database
8. 4-coumarate => 2,4-dihydroxycinnamate (EC 1; RXN-14167)
   no enzyme is linked to this step in the database
   follows step 2
9. 2,4-dihydroxycinnamate => (Z)-3-(2,4-dihydroxyphenyl)-prop-2-enoate (EC 5.2.1.-; RXN-14166)
   no enzyme is linked to this step in the database
10. (Z)-3-(2,4-dihydroxyphenyl)-prop-2-enoate => umbelliferone (RXN-14168)
   no enzyme is linked to this step in the database
11. umbelliferone => esculetin (RXN-14165)
   no enzyme is linked to this step in the database
12. esculin + H2O <=> esculetin + D-glucopyranose (EC 2.4.1.-; RXN-13470)
   enzyme: esculetin β-glucosidase, gene not recorded (protein scopolin β-glucosidase)
   enzyme: esculetin 6-O-glucosyltransferase, gene not recorded; activated by D-glucono-1,5-lactone; inhibited by Hg2+
   enzyme: esculin β-glucosidase, gene not recorded (protein scopolin β-glucosidase)
   enzyme: cichoriin transglucosylase (6-O-glucosyltransferase activity) [Arabidopsis thaliana], encoded by BGLU21, BGLU23, BGLU22; located in endoplasmic reticulum
13. S-adenosyl-L-methionine + esculetin => scopoletin + S-adenosyl-L-homocysteine + H+ (EC 2.1.1.-; RXN-13473)
   enzyme: esculetin 6-O-methyltransferase (meta-methylation), gene not recorded; activated by scopoletin, 2-mercaptoethanol; inhibited by p-chloromercuribenzoate, Mn2+, Zn2+, S-adenosyl-L-homocysteine (competitive), iodoacetate
   enzyme: esculetin-O-methyltransferase, gene not recorded
   enzyme: esculetin-O-methyltransferase [Populus deltoides], encoded by POMT-9
   follows step 11
14. UDP-α-D-glucose + scopoletin => H+ + scopolin + UDP (EC 2.4.1.128; SCOPOLETIN-GLUCOSYLTRANSFERASE-RXN)
   enzyme: UDP-glucose:scopoletin O-β-D-glucosyltransferase [Nicotiana tabacum], encoded by TOGT1 (Q9AT54)
   follows step 7

Genes (16): PAL1, encP, PAL, CYP73A5, CYP98A3, FaOMT, COMT2, PFOMT, RcOMT3, COMT1, OMT1, BGLU21, BGLU23, BGLU22, POMT-9, TOGT1
